Reaction: (13S)-hydroperoxy-(9Z,11E,15Z)-octadecatrienoate = 12,13-epoxy-(9Z,11E,15Z)-octadecatrienoate + H2O
Mass and charge balanced.
Compounds:
- (13S)-hydroperoxy-(9Z,11E,15Z)-octadecatrienoate (MNXM732341; chebi:58757), C18H29O4, charge -1, SMILES CC/C=C\C[C@@H](/C=C/C=C\CCCCCCCC(=O)[O-])OO
- 12,13-epoxy-(9Z,11E,15Z)-octadecatrienoate (MNXM739660; chebi:134055), C18H27O3, charge -1, SMILES CC/C=C\C[C@@H]1O/C1=C\C=C/CCCCCCCC(=O)[O-]
- H2O (WATER; mnx:WATER), H2O, charge 0, SMILES [H]O[H]

The same reaction in each source database:
- KEGG: 13(S)-HPOT <=> (9Z,15Z)-(13S)-12,13-Epoxyoctadeca-9,11,15-trienoic acid + H2O
- MetaCyc: 13(S)-HpOTre => H2O + (9Z,13S,15Z)-12,13-epoxyoctadeca-9,11,15-trienoate
- Rhea: (13S)-hydroperoxy-(9Z,11E,15Z)-octadecatrienoate = 12,13-epoxy-(9Z,11E,15Z)-octadecatrienoate + H2O
- Rhea: (13S)-hydroperoxy-(9Z,11E,15Z)-octadecatrienoate => 12,13-epoxy-(9Z,11E,15Z)-octadecatrienoate + H2O
- Rhea: (13S)-hydroperoxy-(9Z,11E,15Z)-octadecatrienoate <= 12,13-epoxy-(9Z,11E,15Z)-octadecatrienoate + H2O
- Rhea: (13S)-hydroperoxy-(9Z,11E,15Z)-octadecatrienoate <=> 12,13-epoxy-(9Z,11E,15Z)-octadecatrienoate + H2O
- ModelSEED: 13(S)-HPOT = H2O + 12,13(S)-EOT

Names: (9Z,11E,15Z)-(13S)-hydroperoxyoctadeca-9,11,15-trienoate 12,13-hydro-lyase [(9Z,15Z)-(13S)-12,13-epoxyoctadeca-9,11,15-trienoate-forming]; (9Z,11E,14Z)-(13S)-hydroperoxyoctadeca-9,11,14-trienoate; (9Z,11E,14Z)-(13S)-hydroperoxyoctadeca-9,11,14-trienoate 12,13-hydro-lyase; (9Z,11E,14Z)-(13S)-hydroperoxyoctadeca-9,11,14-trienoate 12,13-hydro-lyase [(9Z)-(13S)-12,13-epoxyoctadeca-9,11-dienoate-forming]; AOS; HPI; R07863; allene oxide synthase; hydroperoxide dehydratase; hydroperoxide isomerase; linoleate hydroperoxide isomerase; linoleic acid hydroperoxide isomerase; RXN1F-19.d; RXN1F-19; reac_1194
EC numbers: 4.2.1.92 (hydroperoxide dehydratase)
Source identifiers: KEGG R07863, MetaCyc RXN1F-19, Rhea 24072, Rhea 24073, Rhea 24074, Rhea 24075, ModelSEED rxn07653, ModelSEED rxn26517, ModelSEED rxn31004
MetaNetX MNXR139566
